# Adenine phosphoribosyltransferase 2 (APT2, YDR441C, UniProt P36973); also called APRT 2

Organism: Saccharomyces cerevisiae S288C
EC: 2.4.2.7
Location: Cytoplasm
General function: Involved in adenine phosphoribosyltransferase activity
Specific function: Catalyzes a salvage reaction resulting in the formation of AMP, that is energically less costly than de novo synthesis. May lack catalytic activity

## Pathways
Purine metabolism (ec00230)

## Metabolites
Adenosine monophosphate; Pyrophosphate; Phosphoribosyl pyrophosphate; Adenine

## Gene Ontology
Component: intracellular part; cytoplasm; cell part
Function: transferase activity, transferring pentosyl groups; catalytic activity; transferase activity; transferase activity, transferring glycosyl groups; adenine phosphoribosyltransferase activity
Process: nitrogen compound metabolic process; cellular nitrogen compound metabolic process; nucleobase, nucleoside, nucleotide and nucleic acid metabolic process; nucleobase, nucleoside and nucleotide metabolic process; cellular metabolic process; cellular aromatic compound metabolic process; nucleobase metabolic process; nucleoside metabolic process; purine base metabolic process; purine base biosynthetic process; metabolic process; purine base salvage; adenine salvage

## References
PMID 7941749, PMID 9169867, PMID 9864350, PMID 14562106